MetaCyc pathway: 5-hydroxymethylfurfural degradation

13 reactions in ModelSEED biochemistry, ordered through shared intermediates.

1. rxn23375 | RXN-13090.c | H2O + O2 + HMF => H2O2 + H+ + 5-hydroxymethylfurfural-2-furoate
2. rxn23376 | RXN-13091.c | O2 + 5-hydroxymethylfurfural-2-furoate => H2O2 + 5-formyl-2-furoate
3. rxn23377 | RXN-13092.c | H2O + O2 + 5-formyl-2-furoate => H2O2 + H+ + 2,5-furan dicarboxylate
4. rxn23378 | RXN-13093.c | H+ + 2,5-furan dicarboxylate <=> CO2 + 2-Furoate
5. rxn02140 | 2-Furoate:CoA ligase (AMP-forming) | ATP + CoA + 2-Furoate <=> PPi + AMP + 2-Furoyl-CoA | EC 6.2.1.31; dG'0 -1.5 +/- 0.4 kcal/mol (eQuilibrator)
6. rxn17386 | 2-furoyl-CoA dehydrogenase | H2O + 2-Furoyl-CoA + Acceptor <=> H+ + S-(5-Hydroxy-2-furoyl)-CoA + Donor-H2 | EC 1.3.99.8
7. rxn40083 | unnamed reaction | H2O + S-(5-Hydroxy-2-furoyl)-CoA => 2-oxoglutaryl-CoA
8. rxn23383 | RXN-13098.c | H2O + 2-oxoglutaryl-CoA => CoA + 2-Oxoglutarate + H+ | dG'0 -6.1 +/- 0.5 kcal/mol (eQuilibrator)
9. rxn41778 | unnamed reaction | O2 + 2-carboxy-5-(dihydroxymethyl)furan => H2O2 + H+ + 2,5-furan dicarboxylate
10. rxn44527 | unnamed reaction | 2-carboxy-5-(dihydroxymethyl)furan => H2O + 5-formyl-2-furoate
11. rxn45844 | unnamed reaction | 5-(dihydroxymethyl)furan-2-carbaldehyde => H2O + 2,5-diformylfuran
12. rxn46524 | unnamed reaction | O2 + HMF => H2O2 + 2,5-diformylfuran
13. rxn47191 | unnamed reaction | O2 + 5-(dihydroxymethyl)furan-2-carbaldehyde => H2O2 + H+ + 5-formyl-2-furoate

Classes: Secondary Metabolite Degradation; Degradation/Utilization/Assimilation